Chaperone modulatory protein CbpM (cbpM, b0999, UniProt P63264)

Organism: Escherichia coli K-12 MG1655
General function: negative regulation of catalytic activity
Specific function: Interacts with CbpA and inhibits both the DnaJ-like co-chaperone activity and the DNA binding activity of CbpA. Together with CbpA, modulates the activity of the DnaK chaperone system. Does not inhibit the co-chaperone activity of DnaJ.

Gene Ontology:
Function: enzyme inhibitor activity; negative regulation of catalytic activity